Caption: Kinetic scheme of the integrated signaling network. Both EGF and TGFβ can initiate the pathway, leading to the ultimate molecular response in doubly phosphorylated ERK (ERK-PP). Each component is identified by a specific number. The arrows represent the reactions specified in Supplementary Tables 1 and 2 and characterized by reaction rates v1-v23.
Paper: Cross-scale, cross-pathway evaluation using an agent-based non-small cell lung cancer model. Zhihui Wang, et al. Bioinformatics. 2009 Sep 15;25(18):2389-2396. PMC2735669, Fig. 1
Pathway figure: Kinetic scheme of the integrated signaling network
